Schematic mechanism of pathological NETosis and its inhibition by RSS: (Left) Pathological NETosis is triggered by factors such as homocysteine, which activates platelets to release HMGB1 and P-selectin, subsequently activating the TLR4-p38 pathway
Reactive sulfur species as emerging immunomodulators: mechanistic insights and therapeutic prospects. Youbang Chen, et al. Front Immunol. 2026 Jan 28;17(NA). PMC12890625, F4

Schematic mechanism of pathological NETosis and its inhibition by RSS: (Left) Pathological NETosis is triggered by factors such as homocysteine, which activates platelets to release HMGB1 and P-selectin, subsequently activating the TLR4-p38 pathway. Pathological stimuli (e.g., Diabetes, LPS) and p38 signaling synergistically promote ROS generation. Activation of the p38 and ROS pathways converges on the Ca²+/PAD4 axis, ultimately driving NETosis and the release of dsDNA, NE, and MPO. (Right) RSS block this cascade by inhibiting platelet activation, reducing HMGB1/P-selectin, and suppressing ROS production. Furthermore, RSS inhibits the ERK1/2 pathway by promoting miR-16-5p. Through comprehensive suppression of the p38, ROS, and ERK1/2 signaling pathways, RSS effectively prevents Ca2+/PAD4 activation, thereby inhibiting NETosis

Automatic matches of the figure's words to Homo sapiens gene names (unchecked): HMGB1, TLR4, MPO, PIK3R1, RAF1
